MNXR181532: alcohol dehydrogenase [NAD(P)+]

Reaction: (S)-linalool + NADP(+) = decanal + NADPH
Not balanced or not checked.
Compounds:
- (S)-linalool (MNXM1106990; chebi:98), C10H18O, charge 0, SMILES C=C[C@@](C)(O)CCC=C(C)C
- NADP(+) (MNXM5; chebi:58349), C21H25N7O17P3, charge -3, SMILES NC(=O)C1=CC=C[N+]([C@@H]2O[C@H](COP(=O)([O-])OP(=O)([O-])OC[C@H]3O[C@@H](N4C=NC5=C4N=CN=C5N)[C@H](OP(=O)([O-])[O-])[C@@H]3O)[C@@H](O)[C@H]2O)=C1
- decanal (MNXM7260; chebi:31457), C10H20O, charge 0, SMILES CCCCCCCCCC=O
- NADPH (MNXM738702; chebi:57783), C21H26N7O17P3, charge -4, SMILES NC(=O)C1=CN([C@@H]2O[C@H](COP(=O)([O-])OP(=O)([O-])OC[C@H]3O[C@@H](N4C=NC5=C4N=CN=C5N)[C@H](OP(=O)([O-])[O-])[C@@H]3O)[C@@H](O)[C@H]2O)C=CC1
EC numbers: 1.1.1.71 (alcohol dehydrogenase [NAD(P)(+)])

The same reaction in each source database:
- ModelSEED rxn36206 (alcohol dehydrogenase [NAD(P)+]; ALCOHOL-DEHYDROGENASE-NADP+-RXN.c.metaexp.CPD-8490_CPD-8997_NADP_NADPH; alcohol dehydrogenase [NAD(P)]; alcohol:NAD(P)+ oxidoreductase; aldehyde reductase (NADPH/NADH); retinal reductase): NADP + 3 H+ + (+)-Linalool = NADPH + Decanal
